# HCN1-HCN4 complex

Organism: Homo sapiens
Source: CORUM
Cell line: HEK293 cells
Purification: coimmunoprecipitation
Reference: PMID 12928435

Hyperpolarization-activated cyclic nucleotide-gated (HCN) channels underlie the control of rhythmic activity in cardiac and neuronal pacemaker cells. In HCN, the polarity of voltage dependence is uniquely reversed. Intracellular cyclic adenosine monophosphate (cAMP) levels tune the voltage response, enabling sympathetic nerve stimulation to increase the heart rate. HCN channels contain a K+ channel selectivity filter-forming sequence from which the amino acids create a unique structure that explains Na+ and K+ permeability (PMID: 28086084). CN channel subunits assemble to a variety of different heteromers. Only one pair of channel subunits, HCN2 and HCN3, makes an exception and does not form a functional heteromer. Although HCN2 and HCN3 subunits could be easily detected in the plasma membrane, there was no obvious colocalization of the two proteins. In accordance with this finding HCN2 and HCN3 are not coimmunoprecipitated by specific antibodies. Interestingly, cells coexpressing HCN2 and HCN3 exhibited a significantly reduced current density compared with cells expressing HCN2 alone. One explanation for this result is that in the presence of HCN3 less functional HCN2 channel protein is inserted into the plasma membrane. Homomeric HCN3 channels can probably not compensate for the resulting reduction in current amplitude because for unknown reasons HCN3 produces notoriously small currents.

Subunits (2):
- HCN1 (hyperpolarization activated cyclic nucleotide gated potassium channel 1): Potassium/sodium hyperpolarization-activated cyclic nucleotide-gated channel 1
- HCN4 (hyperpolarization activated cyclic nucleotide gated potassium channel 4): Potassium/sodium hyperpolarization-activated cyclic nucleotide-gated channel 4

Functions: voltage-gated sodium channel activity; voltage-gated potassium channel activity
